Equation: (19E)-geissoschizine + reduced [NADPH--hemoprotein reductase] + O2 = rhazimal + oxidized [NADPH--hemoprotein reductase] + 2 H2O + H(+)
Left side:
- (19E)-geissoschizine: CHEBI:17037; formula C21H24N2O3, charge 0; SMILES C/C=C1/CN2CCc3c([nH]c4ccccc34)[C@@H]2C[C@@H]1/C(=C/O)C(=O)OC
- reduced [NADPH--hemoprotein reductase]: GENERIC:11964; reactive part FMNH2 (CHEBI:57618)
- O2 [dioxygen]: CHEBI:15379; formula O2, charge 0; SMILES O=O
Right side:
- rhazimal: CHEBI:230473; formula C21H22N2O3, charge 0; SMILES C/C=C1/CN2CC[C@]34C(=Nc5ccccc53)[C@@H]2C[C@@H]1[C@@]4(C=O)C(=O)OC
- oxidized [NADPH--hemoprotein reductase]: GENERIC:11965; reactive part FMN (CHEBI:58210)
- H(+) [hydron]: CHEBI:15378; formula H, charge 1; SMILES [H+]
- 2 x H2O [water]: CHEBI:15377; formula H2O, charge 0; SMILES O
Reaction SMILES (left to right): [H][C@@]12C[C@H](/C(=C/O)C(=O)OC)/C(=C\C)CN1CCC1=C2NC2=CC=CC=C21.CC1=C(C)C=C2C(=C1)NC1=C(NC(=O)NC1=O)N2C[C@H](O)[C@H](O)[C@H](O)COP(=O)([O-])[O-].O=O>>[H][C@@]12C[C@@]3([H])/C(=C\C)CN1CC[C@]1(C4=CC=CC=C4/N=C/21)[C@]3(C=O)C(=O)OC.CC1=C(C)C=C2C(=C1)/N=C1/C(=O)[N-]C(=O)N=C1N2C[C@H](O)[C@H](O)[C@H](O)COP(=O)([O-])[O-].[H]O[H].[H]O[H].[H+]
Status: approved, chemically balanced.

Enzymes curated in Swiss-Prot (1 proteins, 1 organisms):
- Alstonia scholaris (Dogbane) (Echites scholaris): RHS (A0A9E7S4M3; physiological direction left-to-right; experimental; PMID:36349266)

Literature: PMID:36349266

Enzyme classification: EC 1.14.14.187, rhazimal synthase
Cross-references: MetaCyc RXN-22454; KEGG R13378
Rhea entry RHEA:79619.
